Pathway figure: KEGG enrichment pathways of DEGs related to IL-17 signal pathway and cytokine–cytokine receptor interaction
Paper: Gene Expression Analysis Suggests Immunological Changes of Peripheral Blood Monocytes in the Progression of Patients With Coronary Artery Disease. Chunyue Wang, et al. Front Genet. 2021;12:641117. PMC7990797, FIGURE 6
Possible Homo sapiens genes, matched automatically to the figure's text: IL18, IL23A, CCR7, IL1A, IL17RA, MAPK14, CSF3, CCL20, TRAF4

Caption: KEGG enrichment pathways of DEGs related to IL-17 signal pathway and cytokine–cytokine receptor interaction. Up-regulated genes are marked with red, down-regulated genes are marked with blue. DEGs, differentially expressed genes; KEGG, Kyoto Encyclopedia of Genes and Genomes.
